Left side:
- pyrrolidine [pyrrolidinium ion]: CHEBI:52145; formula C4H10N, charge 1; SMILES C1CC[NH2+]C1
- (E,E)-piperoyl-CoA [(E,E)-piperonyl-CoA(4−)]: CHEBI:57325; formula C33H40N7O19P3S, charge -4; SMILES CC(C)(COP(=O)([O-])OP(=O)([O-])OC[C@H]1O[C@@H](n2cnc3c(N)ncnc32)[C@H](O)[C@@H]1OP(=O)([O-])[O-])[C@@H](O)C(=O)NCCC(=O)NCCSC(=O)/C=C/C=C/c1ccc2c(c1)OCO2
Right side:
- piperyline: CHEBI:9691; formula C16H17NO3, charge 0; SMILES O=C(/C=C/C=C/c1ccc2c(c1)OCO2)N1CCCC1
- CoA [coenzyme A(4−)]: CHEBI:57287; formula C21H32N7O16P3S, charge -4; SMILES CC(C)(COP(=O)([O-])OP(=O)([O-])OC[C@H]1O[C@@H](n2cnc3c(N)ncnc32)[C@H](O)[C@@H]1OP(=O)([O-])[O-])[C@@H](O)C(=O)NCCC(=O)NCCS
- H(+) [hydron]: CHEBI:15378; formula H, charge 1; SMILES [H+]
Reaction SMILES (left to right): C1CC[NH2+]C1.CC(C)(COP(=O)([O-])OP(=O)([O-])OC[C@H]1O[C@@H](N2C=NC3=C2N=CN=C3N)[C@H](O)[C@@H]1OP(=O)([O-])[O-])[C@@H](O)C(=O)NCCC(=O)NCCSC(=O)/C=C/C=C/C1=C/C=C2/OCO\C2=C/1>>O=C(/C=C/C=C/C1=CC2=C(C=C1)OCO2)N1CCCC1.CC(C)(COP(=O)([O-])OP(=O)([O-])OC[C@H]1O[C@@H](N2C=NC3=C2N=CN=C3N)[C@H](O)[C@@H]1OP(=O)([O-])[O-])[C@@H](O)C(=O)NCCC(=O)NCCS.[H+]
Status: approved, chemically balanced.

Enzymes curated in Swiss-Prot (1 proteins, 1 organisms):
- Piper nigrum (Black pepper): PS, Piperine synthase (P0DO56; physiological direction left-to-right; experimental; PMID:33833371)

Literature: PMID:33833371

These participants make up RHEA:73663: pyrrolidine + (E,E)-piperoyl-CoA = piperyline + CoA + H(+)
